MNXR165998: IkappaB kinase

Reaction: L-seryl-[I-kappa-B protein] (MNXM1090699) + ATP (MNXM3) = O-phospho-L-seryl-[I-kappa-B protein] (MNXM1090700) + ADP (MNXM40333)
Not balanced or not checked.
EC numbers: 2.7.11.10 (IkappaB kinase)

The same reaction in each source database:
- Rhea 19073: L-seryl-[I-kappa-B protein] + ATP = O-phospho-L-seryl-[I-kappa-B protein] + ADP + H(+)
